CgIgR-Mediated Pathway Induced CgICP Production to Promote Hemocyte Phagocytosis and Degradation of V. splendidusUpon recognizing V. splendidus and LPS, CgIgR formed dimers and transferred signals to intracellular CgSyk
An Ancient BCR-like Signaling Promotes ICP Production and Hemocyte Phagocytosis in Oyster. Jiejie Sun, et al. iScience. 2020 Feb 21;23(2):100834. PMC6994640, Figure 8

CgIgR-Mediated Pathway Induced CgICP Production to Promote Hemocyte Phagocytosis and Degradation of V. splendidusUpon recognizing V. splendidus and LPS, CgIgR formed dimers and transferred signals to intracellular CgSyk. The activated CgSyk induced CgERK phosphorylation, which then promoted the enrichments of CgH3K4me2 on CgICP promoters to induce the production of CgICPs. CgCAICP-1, CgICP-2, and CgLRRIG-1 all containing a TM domain could locate on hemocyte membrane to recognize V. splendidus and promote hemocyte phagocytosis toward V. splendidus, which were then degraded by lysosomes in hemocytes. CgIgR upon recognizing V. splendidus and LPS could activate Syk-ERK pathway to induce CgICP production, which eventually promoted hemocytes to phagocytize and eliminate the invading bacteria.
